Fatty acid biosynthesis in Exiguobacterium sp. (strain ATCC BAA-1283 / AT1b)

Class: Lipid metabolism

Member: Acyl carrier protein, gene acpP (EAT1b_2886), UniProt C4L5Z4
  Location: Cytoplasm
  Function: Carrier of the growing fatty acid chain in fatty acid biosynthesis.
  Evidence for the pathway: by sequence model
